MNXR204340: reaction in the MetaNetX namespace

Reaction: dodecanoyl-CoA + (S)-carnitine = CoA + O-dodecanoyl-R-carnitine
Mass and charge balanced.

The same reaction in each source database:
- VMH C120CPT1: L-Carnitine + Dodecanoyl-CoA (n-C12:0CoA) => Coenzyme A + lauroyl carnitine
- VMH HMR_2602: Coenzyme A + Dodecanoylcarnitine => L-Carnitine + Dodecanoyl-CoA (n-C12:0CoA)
- VMH HMR_2604: Coenzyme A + Dodecanoylcarnitine => L-Carnitine + Dodecanoyl-CoA (n-C12:0CoA)
- VMH HMR_2788: Coenzyme A + Dodecanoylcarnitine => L-Carnitine + Dodecanoyl-CoA (n-C12:0CoA)
